Pathway: L-histidine biosynthesis
Organism: Legionella pneumophila (strain Paris)

Class: Amino-acid biosynthesis

Sub-pathway: L-histidine from 5-phospho-alpha-D-ribose 1-diphosphate
Step 4 of 9: 1-(5-phosphoribosyl)-5-[(5-phosphoribosylamino)methylideneamino] imidazole-4-carboxamide isomerase, gene hisA (lpp1197), UniProt Q5X5X3, EC 5.3.1.16
  1-(5-phospho-beta-D-ribosyl)-5-[(5-phospho-beta-D-ribosylamino)methylideneamino]imidazole-4-carboxamide = 5-[(5-phospho-1-deoxy-D-ribulos-1-ylimino)methylamino]-1-(5-phospho-beta-D-ribosyl)imidazole-4-carboxamide [RHEA:15469]
  Location: Cytoplasm
  Evidence for the pathway: by sequence model
Step 5 of 9: Imidazole glycerol phosphate synthase subunit HisH 1, gene hisH1 (lpp0816), UniProt Q5X6Z7, EC 4.3.2.10, 3.5.1.2
  5-[(5-phospho-1-deoxy-D-ribulos-1-ylimino)methylamino]-1-(5-phospho-beta-D-ribosyl)imidazole-4-carboxamide + L-glutamine = D-erythro-1-(imidazol-4-yl)glycerol 3-phosphate + 5-amino-1-(5-phospho-beta-D-ribosyl)imidazole-4-carboxamide + L-glutamate + H(+) [RHEA:24793]
  L-glutamine + H2O = L-glutamate + NH4(+) [RHEA:15889]
  Location: Cytoplasm
  Function: IGPS catalyzes the conversion of PRFAR and glutamine to IGP, AICAR and glutamate. The HisH subunit provides the glutamine amidotransferase activity that produces the ammonia necessary to HisF for the synthesis of IGP and AICAR.
  Evidence for the pathway: by sequence model
Step 5 of 9: Imidazole glycerol phosphate synthase subunit HisH 2, gene hisH2 (lpp1198), UniProt Q5X5X2, EC 4.3.2.10, 3.5.1.2
  5-[(5-phospho-1-deoxy-D-ribulos-1-ylimino)methylamino]-1-(5-phospho-beta-D-ribosyl)imidazole-4-carboxamide + L-glutamine = D-erythro-1-(imidazol-4-yl)glycerol 3-phosphate + 5-amino-1-(5-phospho-beta-D-ribosyl)imidazole-4-carboxamide + L-glutamate + H(+) [RHEA:24793]
  L-glutamine + H2O = L-glutamate + NH4(+) [RHEA:15889]
  Location: Cytoplasm
  Function: IGPS catalyzes the conversion of PRFAR and glutamine to IGP, AICAR and glutamate. The HisH subunit provides the glutamine amidotransferase activity that produces the ammonia necessary to HisF for the synthesis of IGP and AICAR.
  Evidence for the pathway: by sequence model
Step 6 of 9: Histidine biosynthesis bifunctional protein HisB, gene hisB (lpp1199), UniProt Q5X5X1, EC 3.1.3.15, 4.2.1.19
  D-erythro-1-(imidazol-4-yl)glycerol 3-phosphate = 3-(imidazol-4-yl)-2-oxopropyl phosphate + H2O [RHEA:11040]
  L-histidinol phosphate + H2O = L-histidinol + phosphate [RHEA:14465]
  Cofactors: Mg(2+), Zn(2+)
  Location: Cytoplasm
  Evidence for the pathway: by sequence model
Step 7 of 9: Histidinol-phosphate aminotransferase 1, gene hisC1 (lpp1200), UniProt Q5X5X0, EC 2.6.1.9
  L-histidinol phosphate + 2-oxoglutarate = 3-(imidazol-4-yl)-2-oxopropyl phosphate + L-glutamate [RHEA:23744]
  Cofactors: pyridoxal 5'-phosphate
  Evidence for the pathway: by sequence model
Step 7 of 9: Histidinol-phosphate aminotransferase 2, gene hisC2 (lpp1979), UniProt Q5X3Q5, EC 2.6.1.9
  L-histidinol phosphate + 2-oxoglutarate = 3-(imidazol-4-yl)-2-oxopropyl phosphate + L-glutamate [RHEA:23744]
  Cofactors: pyridoxal 5'-phosphate
  Evidence for the pathway: by sequence model
Step 8 of 9: Histidine biosynthesis bifunctional protein HisB, gene hisB (lpp1199), UniProt Q5X5X1, EC 3.1.3.15, 4.2.1.19
  D-erythro-1-(imidazol-4-yl)glycerol 3-phosphate = 3-(imidazol-4-yl)-2-oxopropyl phosphate + H2O [RHEA:11040]
  L-histidinol phosphate + H2O = L-histidinol + phosphate [RHEA:14465]
  Cofactors: Mg(2+), Zn(2+)
  Location: Cytoplasm
  Evidence for the pathway: by sequence model
Step 9 of 9: Histidinol dehydrogenase, gene hisD (lpp1201), UniProt Q5X5W9, EC 1.1.1.23
  L-histidinol + 2 NAD(+) + H2O = L-histidine + 2 NADH + 3 H(+) [RHEA:20641]
  Cofactors: Zn(2+)
  Evidence for the pathway: by sequence model
